Curated chemical-gene interactions, Comparative Toxicogenomics Database
Organism: Mus musculus

The compound results in increased expression of mRNA:
- Il10, Il1b, Lif, Osm (PMID 30339781)
- Ccl2, Tnf (PMID 28500787)
- Il6 (PMID 29846716)

The compound results in decreased activity of protein:
- Ache, Nceh1 (PMID 16978018)
- Bche (PMID 21767560)
- Ces1c (PMID 22209767)
- Pnpla6 (PMID 24395470)

The compound results in increased secretion of protein:
- Cxcl1, Il2, Il6 (PMID 30339781)

The compound results in decreased expression of mRNA:
- Ccl2, Tnf (PMID 30339781)

The compound results in decreased secretion of protein:
- Il4, Il5 (PMID 30339781)

The compound binds to protein:
- Trf (PMID 18930948)

Interactions in context:
- ACHE protein results in decreased susceptibility to the compound (PMID 16443250, 17192637)
- ACHE results in decreased susceptibility to the compound (PMID 21783513)
- Corticosterone inhibits the reaction [the compound results in decreased activity of ACHE protein] (PMID 28500787)
- the compound binds to and results in increased phosphorylation of and results in decreased activity of ACHE protein (PMID 17402711)
- BCHE protein results in decreased susceptibility to the compound (PMID 22982776)
- [Corticosterone co-treated with the compound] results in increased expression of CCL2 mRNA (PMID 29846716)
- Corticosterone promotes the reaction [the compound results in increased expression of CCL2 mRNA] (PMID 28500787)
- CORT protein inhibits the reaction [the compound results in decreased expression of CCL2 mRNA] (PMID 30339781)
- [CORT protein co-treated with the compound] affects the secretion of IL5 protein (PMID 30339781)
- [CORT protein co-treated with the compound] results in decreased secretion of IL4 protein (PMID 30339781)
- [CORT protein co-treated with the compound] results in increased expression of LIF mRNA (PMID 30339781)
- [CORT protein co-treated with Pyridostigmine Bromide co-treated with DEET co-treated with the compound] affects the secretion of IL10 protein (PMID 30339781)
- CORT protein inhibits the reaction [the compound results in decreased expression of TNF mRNA] (PMID 30339781)
- CORT protein inhibits the reaction [the compound results in increased expression of IL10 mRNA] (PMID 30339781)
- CORT protein inhibits the reaction [the compound results in increased expression of IL1B mRNA] (PMID 30339781)
- CORT protein inhibits the reaction [the compound results in increased expression of IL6 mRNA] (PMID 30339781)
- CORT protein inhibits the reaction [the compound results in increased expression of OSM mRNA] (PMID 30339781)
- CORT protein inhibits the reaction [the compound results in increased secretion of CXCL1 protein] (PMID 30339781)
- CORT protein inhibits the reaction [the compound results in increased secretion of IL6 protein] (PMID 30339781)
- [Pyridostigmine Bromide co-treated with DEET] affects the reaction [[CORT protein co-treated with the compound] affects the secretion of IL5 protein] (PMID 30339781)
- [Pyridostigmine Bromide co-treated with DEET] inhibits the reaction [[CORT protein co-treated with the compound] results in increased expression of LIF mRNA] (PMID 30339781)
- [Pyridostigmine Bromide co-treated with DEET] promotes the reaction [CORT protein inhibits the reaction [the compound results in increased expression of IL1B mRNA]] (PMID 30339781)
- [Pyridostigmine Bromide co-treated with DEET] promotes the reaction [CORT protein inhibits the reaction [the compound results in increased expression of IL6 mRNA]] (PMID 30339781)
- [Pyridostigmine Bromide co-treated with DEET] promotes the reaction [CORT protein inhibits the reaction [the compound results in increased expression of OSM mRNA]] (PMID 30339781)
- [Pyridostigmine Bromide co-treated with DEET] inhibits the reaction [the compound results in increased secretion of CXCL1 protein] (PMID 30339781)
- [Pyridostigmine Bromide co-treated with DEET co-treated with the compound] affects the secretion of IL10 protein (PMID 30339781)
- [Pyridostigmine Bromide co-treated with DEET] inhibits the reaction [the compound results in increased expression of IL10 mRNA] (PMID 30339781)
- [Corticosterone co-treated with the compound] results in increased expression of IL1B mRNA (PMID 28500787, 29846716)
- [Pyridostigmine Bromide co-treated with DEET] inhibits the reaction [the compound results in increased expression of IL1B mRNA] (PMID 30339781)
- the compound inhibits the reaction [Corticosterone results in decreased expression of IL6 mRNA] (PMID 28500787)
- [Pyridostigmine Bromide co-treated with DEET] inhibits the reaction [the compound results in increased expression of IL6 mRNA] (PMID 30339781)
- [Pyridostigmine Bromide co-treated with DEET] inhibits the reaction [the compound results in increased secretion of IL6 protein] (PMID 30339781)
- [Corticosterone co-treated with the compound] results in increased expression of LIF mRNA (PMID 28500787, 29846716)
- [Pyridostigmine Bromide co-treated with DEET] inhibits the reaction [the compound results in increased expression of LIF mRNA] (PMID 30339781)
- the compound inhibits the reaction [PLG protein results in increased phosphorylation of MAPK1 protein] (PMID 17482686)
- the compound inhibits the reaction [PLG protein results in increased phosphorylation of MAPK3 protein] (PMID 17482686)
- OPRM1 affects the susceptibility to the compound (PMID 15378609, 15800401)
- [Corticosterone co-treated with the compound] results in increased expression of OSM mRNA (PMID 28500787, 29846716)
- [Pyridostigmine Bromide co-treated with DEET] inhibits the reaction [the compound results in increased expression of OSM mRNA] (PMID 30339781)
- RGN protein results in increased hydrolysis of the compound (PMID 20176006)
- [Corticosterone co-treated with the compound] results in increased phosphorylation of STAT3 protein (PMID 28500787)
- [Corticosterone co-treated with the compound] results in increased expression of TNF mRNA (PMID 29846716)
- Corticosterone promotes the reaction [the compound results in increased expression of TNF mRNA] (PMID 28500787)

Effects on cell and tissue processes:
- Corticosterone inhibits the reaction [the compound results in decreased acetylcholine catabolic process], in Corpus Striatum (PMID 29846716)
- Corticosterone inhibits the reaction [[the compound results in decreased acetylcholine catabolic process] which results in increased abundance of Acetylcholine], in Corpus Striatum (PMID 29846716)
- the compound results in decreased acetylcholine catabolic process, in Corpus Striatum (PMID 29846716)
- the compound results in decreased acetylcholine catabolic process, in Cerebral Cortex (PMID 29846716)
- [the compound results in decreased acetylcholine catabolic process] which results in increased abundance of Acetylcholine, in Corpus Striatum (PMID 29846716)
- [the compound results in decreased acetylcholine catabolic process] which results in increased abundance of Acetylcholine, in Cerebral Cortex (PMID 29846716)
- [Corticosterone co-treated with the compound] results in increased positive regulation of inflammatory response, in Corpus Striatum (PMID 29846716)

Compound: Isoflurophate (MeSH D007531)
